nucleoside diphosphate phosphatase
Rhea reaction RHEA:35207

Enzyme classification: EC 3.6.1.6, nucleoside diphosphate phosphatase; EC 3.6.1.64, inosine diphosphate phosphatase
Equation: IDP + H2O = IMP + phosphate + H(+)
Left side:
- IDP [IDP(3−)]: CHEBI:58280; formula C10H11N4O11P2, charge -3; SMILES O=c1[nH]cnc2c1ncn2[C@@H]1O[C@H](COP(=O)([O-])OP(=O)([O-])[O-])[C@@H](O)[C@H]1O
- H2O [water]: CHEBI:15377; formula H2O, charge 0; SMILES O
Right side:
- IMP [IMP(2−)]: CHEBI:58053; formula C10H11N4O8P, charge -2; SMILES O=c1[nH]cnc2c1ncn2[C@@H]1O[C@H](COP(=O)([O-])[O-])[C@@H](O)[C@H]1O
- phosphate [hydrogenphosphate]: CHEBI:43474; formula HO4P, charge -2; SMILES O=P([O-])([O-])O
- H(+) [hydron]: CHEBI:15378; formula H, charge 1; SMILES [H+]
Reaction SMILES (left to right): O=C1NC=NC2=C1N=CN2[C@@H]1O[C@H](COP(=O)([O-])OP(=O)([O-])[O-])[C@@H](O)[C@H]1O.[H]O[H]>>O=C1NC=NC2=C1N=CN2[C@@H]1O[C@H](COP(=O)([O-])[O-])[C@@H](O)[C@H]1O.O=P([O-])([O-])O.[H+]
Status: approved, chemically balanced.
Gene Ontology function: GO:1990003 IDP phosphatase activity
Cross-references: Reactome R-HSA-2509816.7; MetaCyc RXN-14003; KEGG R00961
Comment: RHEA:35207 part of RHEA:77735
Specific form of: a ribonucleoside 5'-diphosphate + H2O = a ribonucleoside 5'-phosphate + phosphate + H(+) (RHEA:36799)

Enzymes curated in Swiss-Prot (30 proteins, 12 organisms):
- Homo sapiens (Human): ENTPD6, Ectonucleoside triphosphate diphosphohydrolase 6 (O75354; experimental; PMID:10948193, PMID:14529283); ENTPD3, Ectonucleoside triphosphate diphosphohydrolase 3 (O75355; physiological direction left-to-right; experimental; PMID:10231536, PMID:11300774); ENTPD5, Nucleoside diphosphate phosphatase ENTPD5 (O75356; physiological direction left-to-right; experimental; PMID:15698960); ENTPD1, Ectonucleoside triphosphate diphosphohydrolase 1 (P49961; physiological direction left-to-right; experimental; PMID:8529670); CANT1, Soluble calcium-activated nucleotidase 1 (Q8WVQ1; experimental; PMID:15248776); NUDT16, U8 snoRNA-decapping enzyme (Q96DE0; physiological direction left-to-right; experimental; PMID:20385596, PMID:26121039); ENTPD2, Ectonucleoside triphosphate diphosphohydrolase 2 (Q9Y5L3; physiological direction left-to-right; experimental; PMID:10510450)
- Mus musculus (Mouse): Entpd2, Ectonucleoside triphosphate diphosphohydrolase 2 (O55026; physiological direction left-to-right; by similarity); Entpd1, Ectonucleoside triphosphate diphosphohydrolase 1 (P55772; physiological direction left-to-right; by similarity); Entpd6, Ectonucleoside triphosphate diphosphohydrolase 6 (Q3U0P5; by similarity); Nudt16, U8 snoRNA-decapping enzyme (Q6P3D0; physiological direction left-to-right; experimental; PMID:20385596); Cant1, Soluble calcium-activated nucleotidase 1 (Q8VCF1; by similarity); Entpd5, Ectonucleoside triphosphate diphosphohydrolase 5 (Q9WUZ9; physiological direction left-to-right; by similarity)
- Rattus norvegicus (Rat): Entpd2, Ectonucleoside triphosphate diphosphohydrolase 2 (O35795; physiological direction left-to-right; experimental; PMID:10231370, PMID:15362980); Entpd1, Ectonucleoside triphosphate diphosphohydrolase 1 (P97687; physiological direction left-to-right; experimental; PMID:22100451); Entpd5, Ectonucleoside triphosphate diphosphohydrolase 5 (Q6P6S9; physiological direction left-to-right; by similarity); Cant1, Soluble calcium-activated nucleotidase 1 (Q8K4Y7; experimental; PMID:12167635); Entpd6, Ectonucleoside triphosphate diphosphohydrolase 6 (Q9ER31; experimental; PMID:11042118)
- Staphylococcus aureus (strain NCTC 8325 / PS 47): SAOUHSC_02004, Nucleoside triphosphate/diphosphate phosphatase (Q2G2M8; experimental; PMID:27422825)
- Ailuropoda melanoleuca (Giant panda): ENTPD5, Ectonucleoside triphosphate diphosphohydrolase 5 (D2GZV9; physiological direction left-to-right; by similarity)
- Bos taurus (Bovine): NUDT16, U8 snoRNA-decapping enzyme (A1A4Q9; physiological direction left-to-right; by similarity); ENTPD5, Ectonucleoside triphosphate diphosphohydrolase 5 (E1BPW0; physiological direction left-to-right; by similarity); ENTPD1, Ectonucleoside triphosphate diphosphohydrolase 1 (O18956; physiological direction left-to-right; by similarity)
- Gallus gallus (Chicken): ENTPD5, Ectonucleoside triphosphate diphosphohydrolase 5 (E1C1L6; physiological direction left-to-right; by similarity); ENTPD2, Ectonucleoside triphosphate diphosphohydrolase 2 (P79784; physiological direction left-to-right; by similarity)
- Homalodisca vitripennis (Glassy-winged sharpshooter) (Homalodisca coagulata): NUDT16, U8 snoRNA-decapping enzyme (P0DKY8; physiological direction left-to-right; by similarity)
- Mesocricetus auratus (Golden hamster): ENTPD5, Ectonucleoside triphosphate diphosphohydrolase 5 (Q9QYC8; physiological direction left-to-right; by similarity)
- Ovis aries (Sheep): NUDT16, U8 snoRNA-decapping enzyme (Q2V8X7; physiological direction left-to-right; by similarity)
- Sus scrofa (Pig): ENTPD1, Ectonucleoside triphosphate diphosphohydrolase 1 (Q9MYU4; physiological direction left-to-right; by similarity)
- Xenopus laevis (African clawed frog): nudt16, U8 snoRNA-decapping enzyme (Q6TEC1; physiological direction left-to-right; by similarity)

Literature: PMID:17567574, PMID:8529670, PMID:26121039, PMID:20385596
